trehalose-dimycolate--alpha-mycolate--methoxymycolate-tdm4 (cpd16981) in ModelSEED biochemistry

formula C178H342O16, charge 0, mass 2734.0

BiGG tdm4

Formed in:
- alpha1-trehalose-monomyclolate + trans-keto-1-trehalose-monomyclolate <=> TRHL + trehalose-dimycolate--alpha-mycolate--methoxymycolate-tdm4 (rxn13536)
Consumed in:
- TRHL + trehalose-dimycolate--alpha-mycolate--methoxymycolate-tdm1 + trehalose-dimycolate--alpha-mycolate--methoxymycolate-tdm4 <=> 2 H2O + tetramycolyl-hexaarabinoside--tdm1--tdm4--tre---Mtb (rxn13539)
- TRHL + trehalose-dimycolate--alpha-mycolate--methoxymycolate-tdm2 + trehalose-dimycolate--alpha-mycolate--methoxymycolate-tdm4 <=> 2 H2O + tetramycolyl-hexaarabinoside--tdm2--tdm4--tre---Mtb (rxn13541)
- TRHL + trehalose-dimycolate--alpha-mycolate--ketomycolate-tdm3 + trehalose-dimycolate--alpha-mycolate--methoxymycolate-tdm4 <=> 2 H2O + tetramycolyl-hexaarabinoside--tdm3--tdm4--tre---Mtb (rxn13542)